Equation: an acyl phosphate + H2O = a carboxylate + phosphate + H(+)
Left side:
- an acyl phosphate [acyl monophosphate(2−)]: CHEBI:59918; formula CO5PR, charge -2; SMILES *C(=O)OP(=O)([O-])[O-]
- H2O [water]: CHEBI:15377; formula H2O, charge 0; SMILES O
Right side:
- a carboxylate [carboxylic acid anion]: CHEBI:29067; formula CO2R, charge -1; SMILES [1*]C(=O)[O-]
- phosphate [hydrogenphosphate]: CHEBI:43474; formula HO4P, charge -2; SMILES O=P([O-])([O-])O
- H(+) [hydron]: CHEBI:15378; formula H, charge 1; SMILES [H+]
Reaction SMILES (left to right): *C(=O)OP(=O)([O-])[O-].[H]O[H]>>[1*]C(=O)[O-].O=P([O-])([O-])O.[H+]
Status: approved, chemically balanced.
General form of 6 reaction(s):
- carbamoyl phosphate + H2O = carbamate + phosphate + H(+) (RHEA:87159)
- acetyl phosphate + H2O = acetate + phosphate + H(+) (RHEA:87163)
- benzoyl phosphate + H2O = benzoate + phosphate + H(+) (RHEA:87167)
- (2R)-3-phospho-glyceroyl phosphate + H2O = (2R)-3-phosphoglycerate + phosphate + H(+) (RHEA:87171)
- 4-phospho-L-aspartyl-[protein] + H2O = L-aspartyl-[protein] + phosphate + H(+) (RHEA:87175)
- succinyl phosphate + H2O = succinate + phosphate + H(+) (RHEA:87223)

Enzymes curated in Swiss-Prot (271 proteins, 263 organisms):
- Bacillus subtilis (strain 168): acyP (O35031; experimental; PMID:20447399)
- Drosophila melanogaster (Fruit fly): Acyp (P56544; experimental; PMID:9744795); Acyp2 (Q9VF36; experimental; PMID:12560098)
- Equus caballus (Horse): ACYP2 (P00818; physiological direction left-to-right; experimental; PMID:4294863)
- Escherichia coli (strain K12): yccX (P0AB65; experimental; PMID:17134700)
- Acaryochloris marina (strain MBIC 11017): acyP (B0C8Q6)
- Acidiphilium cryptum (strain JF-5): acyP (A5G1Y9)
- Acidothermus cellulolyticus (strain ATCC 43068 / DSM 8971 / 11B): acyP (A0LV84)
- Acidovorax sp. (strain JS42): acyP (A1WDC8)
- Actinobacillus pleuropneumoniae serotype 5b (strain L20): acyP (A3MYL5)
- Actinobacillus succinogenes (strain ATCC 55618 / DSM 22257 / CCUG 43843 / 130Z): acyP (A6VN24)
- Aeromonas hydrophila subsp. hydrophila (strain ATCC 7966 / DSM 30187 / BCRC 13018 / CCUG 14551 / JCM 1027 / KCTC 2358 / NCIMB 9240 / NCTC 8049): acyP (A0KKF3)
- Aeromonas salmonicida (strain A449): acyP (A4SML6)
- Aeropyrum pernix (strain ATCC 700893 / DSM 11879 / JCM 9820 / NBRC 100138 / K1): acyP (Q9YBK7)
- Albidiferax ferrireducens (strain ATCC BAA-621 / DSM 15236 / T118) (Rhodoferax ferrireducens): acyP (Q21YG7)
- Alcanivorax borkumensis (strain ATCC 700651 / DSM 11573 / NCIMB 13689 / SK2): acyP (Q0VPA8)
- Aliivibrio fischeri (strain ATCC 700601 / ES114) (Vibrio fischeri): acyP (Q5E4P9)
- Alkalilimnicola ehrlichii (strain ATCC BAA-1101 / DSM 17681 / MLHE-1): acyP (Q0ABB1)
- Anaeromyxobacter dehalogenans (strain 2CP-C): acyP (Q2INT8)
- Anaeromyxobacter sp. (strain Fw109-5): acyP (A7H8A3)
- Anas platyrhynchos (Mallard) (Anas boschas): ACYP2 (P14620; physiological direction left-to-right; by similarity)
- Archaeoglobus fulgidus (strain ATCC 49558 / DSM 4304 / JCM 9628 / NBRC 100126 / VC-16): acyP (O29440)
- Arthrobacter sp. (strain FB24): acyP (A0JTE5)
- Azoarcus olearius: acyP (A1KAG5)
- Azorhizobium caulinodans (strain ATCC 43989 / DSM 5975 / JCM 20966 / LMG 6465 / NBRC 14845 / NCIMB 13405 / ORS 571): acyP (A8I5S8)
- Bacillus licheniformis (strain ATCC 14580 / DSM 13 / JCM 2505 / CCUG 7422 / NBRC 12200 / NCIMB 9375 / NCTC 10341 / NRRL NRS-1264 / Gibson 46): acyP (Q65MJ1)
- Bacillus pumilus (strain SAFR-032): acyP (A8FAY5)
- Bacillus velezensis (strain DSM 23117 / BGSC 10A6 / LMG 26770 / FZB42) (Bacillus amyloliquefaciens subsp. plantarum): acyP (A7Z2E2)
- Bifidobacterium longum (strain NCC 2705): acyP (Q8G4T0)
- Bordetella avium (strain 197N): acyP (Q2KTJ9)
- Bordetella bronchiseptica (strain ATCC BAA-588 / NCTC 13252 / RB50) (Alcaligenes bronchisepticus): acyP (Q7WDK7)
- Bordetella parapertussis (strain 12822 / ATCC BAA-587 / NCTC 13253): acyP (Q7W2L1)
- Borrelia garinii subsp. bavariensis (strain ATCC BAA-2496 / DSM 23469 / PBi) (Borreliella bavariensis): acyP (Q6ASQ0)
- Borreliella afzelii (strain PKo) (Borrelia afzelii): acyP (Q0SL54)
- Borreliella burgdorferi (strain ATCC 35210 / DSM 4680 / CIP 102532 / B31) (Borrelia burgdorferi): acyP (O50977)
- Bos taurus (Bovine): ACYP2 (P07033; physiological direction left-to-right; by similarity); ACYP1 (P41500; curator inference; PMID:8142002)
- Bradyrhizobium diazoefficiens (strain JCM 10833 / BCRC 13528 / IAM 13628 / NBRC 14792 / USDA 110): acyP (Q89JL8)
- Burkholderia ambifaria (strain ATCC BAA-244 / DSM 16087 / CCUG 44356 / LMG 19182 / AMMD) (Burkholderia cepacia (strain AMMD)): acyP (Q0B602)
- Burkholderia cenocepacia (strain HI2424): acyP (A0B3Q5)
- Burkholderia lata (strain ATCC 17760 / DSM 23089 / LMG 22485 / NCIMB 9086 / R18194 / 383): acyP (Q39BD4)
- Burkholderia mallei (strain ATCC 23344): acyP (Q62A02)
- Burkholderia mallei (strain NCTC 10247): acyP (A3MGM0)
- Burkholderia orbicola (strain AU 1054): acyP (Q1BJL9)
- Burkholderia pseudomallei (strain 1710b): acyP (Q3JJ17)
- Burkholderia pseudomallei (strain 668): acyP (A3NNW7)
- Burkholderia pseudomallei (strain K96243): acyP (Q63IA7)
- Burkholderia thailandensis (strain ATCC 700388 / DSM 13276 / CCUG 48851 / CIP 106301 / E264): acyP (Q2T321)
- Burkholderia vietnamiensis (strain G4 / LMG 22486) (Burkholderia cepacia (strain R1808)): acyP (A4JK94)
- Caldanaerobacter subterraneus subsp. tengcongensis (strain DSM 15242 / JCM 11007 / NBRC 100824 / MB4) (Thermoanaerobacter tengcongensis): acyP (Q8R961)
- Caldivirga maquilingensis (strain ATCC 700844 / DSM 13496 / JCM 10307 / IC-167): acyP (A8MC09)
- Cavia porcellus (Guinea pig): ACYP2 (P35744; physiological direction left-to-right; by similarity)
- Chlorobaculum tepidum (strain ATCC 49652 / DSM 12025 / NBRC 103806 / TLS) (Chlorobium tepidum): acyP (Q8KG42)
- Chloroflexus aurantiacus (strain ATCC 29366 / DSM 635 / J-10-fl): acyP (A9WAI7)
- Chromohalobacter israelensis (strain ATCC BAA-138 / DSM 3043 / CIP 106854 / NCIMB 13768 / 1H11) (Chromohalobacter salexigens): acyP (Q1QWG7; by similarity)
- Citrobacter koseri (strain ATCC BAA-895 / CDC 4225-83 / SGSC4696): acyP (A8AIA9; by sequence model)
- Clostridium acetobutylicum (strain ATCC 824 / DSM 792 / JCM 1419 / IAM 19013 / LMG 5710 / NBRC 13948 / NRRL B-527 / VKM B-1787 / 2291 / W): acyP (Q97FB0)
- Clostridium beijerinckii (strain ATCC 51743 / NCIMB 8052) (Clostridium acetobutylicum): acyP (A6M163)
- Clostridium perfringens (strain 13 / Type A): acyP (Q8XIZ0)
- Clostridium perfringens (strain ATCC 13124 / DSM 756 / JCM 1290 / NCIMB 6125 / NCTC 8237 / Type A): acyP (Q0TNY8)
- Clostridium perfringens (strain SM101 / Type A): acyP (Q0SRK7)
- Colwellia psychrerythraea (strain 34H / ATCC BAA-681) (Vibrio psychroerythus): acyP (Q482P4)
- Corynebacterium diphtheriae (strain ATCC 700971 / NCTC 13129 / Biotype gravis): acyP (Q6NGH6)
- Corynebacterium efficiens (strain DSM 44549 / YS-314 / AJ 12310 / JCM 11189 / NBRC 100395): acyP (Q8FP19)
- Corynebacterium glutamicum (strain ATCC 13032 / DSM 20300 / JCM 1318 / BCRC 11384 / CCUG 27702 / LMG 3730 / NBRC 12168 / NCIMB 10025 / NRRL B-2784 / 534): acyP (Q8NNW4)
- Corynebacterium glutamicum (strain R): acyP (A4QFD3)
- Coxiella burnetii (strain Dugway 5J108-111): acyP (A9KH12)
- Coxiella burnetii (strain RSA 493 / Nine Mile phase I): acyP (Q83AB0)
- Cronobacter sakazakii (strain ATCC BAA-894) (Enterobacter sakazakii): acyP (A7ME43; by sequence model)
- Cupriavidus metallidurans (strain ATCC 43123 / DSM 2839 / NBRC 102507 / CH34) (Ralstonia metallidurans): acyP (Q1LIH0)
- Cupriavidus necator (strain ATCC 17699 / DSM 428 / KCTC 22496 / NCIMB 10442 / H16 / Stanier 337) (Ralstonia eutropha): acyP (Q0K6H7)
- Cupriavidus pinatubonensis (strain JMP 134 / LMG 1197) (Cupriavidus necator (strain JMP 134)): acyP (Q46WU4)
- Dechloromonas aromatica (strain RCB): acyP (Q47GU0)
- Dehalococcoides mccartyi (strain ATCC BAA-2100 / JCM 16839 / KCTC 5957 / BAV1): acyP (A5FQM9)
- Dehalococcoides mccartyi (strain ATCC BAA-2266 / KCTC 15142 / 195) (Dehalococcoides ethenogenes (strain 195)): acyP (Q3Z7Q6)
- Dehalococcoides mccartyi (strain CBDB1): acyP (Q3ZXY7)
- Deinococcus geothermalis (strain DSM 11300 / CIP 105573 / AG-3a): acyP (Q1J123)
- Deinococcus radiodurans (strain ATCC 13939 / DSM 20539 / JCM 16871 / CCUG 27074 / LMG 4051 / NBRC 15346 / NCIMB 9279 / VKM B-1422 / R1): acyP (Q9RVU3)
- Enterobacter sp. (strain 638): acyP (A4W8Y0; by sequence model)
- Enterococcus faecalis (strain ATCC 700802 / V583): acyP (Q831U6)
- Escherichia coli O157:H7: yccX (P0AB66; by sequence model)
- Escherichia coli O1:K1 / APEC: yccX (A1A9N7; by sequence model)
- Escherichia coli O6:H1 (strain CFT073 / ATCC 700928 / UPEC): yccX (Q8FJ70; by sequence model)
- Fervidobacterium nodosum (strain ATCC 35602 / DSM 5306 / Rt17-B1): acyP (A7HMJ7)
- Frankia alni (strain DSM 45986 / CECT 9034 / ACN14a): acyP (Q0RDN6)
- Frankia casuarinae (strain DSM 45818 / CECT 9043 / HFP020203 / CcI3): acyP (Q2J6Z2)
- Gallus gallus (Chicken): ACYP2 (P07031; physiological direction left-to-right; by similarity); ACYP1 (P07032; curator inference; PMID:2830254)
- Geobacillus kaustophilus (strain HTA426): acyP (Q5L2Y4)
- Geobacillus thermodenitrificans (strain NG80-2): acyP (A4IKB1)
- Geobacter metallireducens (strain ATCC 53774 / DSM 7210 / GS-15): acyP (Q39S27)
- Geobacter sulfurreducens (strain ATCC 51573 / DSM 12127 / PCA): acyP (Q74ES0)
- Geotalea uraniireducens (strain Rf4) (Geobacter uraniireducens): acyP (A5GA97)
- Gloeobacter violaceus (strain ATCC 29082 / PCC 7421): acyP (Q7NE87)
- Granulibacter bethesdensis (strain ATCC BAA-1260 / CGDNIH1): acyP (Q0BUL9)
- Hahella chejuensis (strain KCTC 2396): acyP (Q2SDN9)
- Haloarcula marismortui (strain ATCC 43049 / DSM 3752 / JCM 8966 / VKM B-1809) (Halobacterium marismortui): acyP (Q5V2Y4)
- Haloquadratum walsbyi (strain DSM 16790 / HBSQ001): acyP (Q18K02)
- Halorhodospira halophila (strain DSM 244 / SL1) (Ectothiorhodospira halophila (strain DSM 244 / SL1)): acyP (A1WUX3)
- Helicobacter hepaticus (strain ATCC 51449 / 3B1): acyP (Q7VJW4)
- Homo sapiens (Human): ACYP1 (P07311; curator inference; PMID:3026468); ACYP2 (P14621; physiological direction left-to-right; curator inference; PMID:8268218)
- Klebsiella pneumoniae subsp. pneumoniae (strain ATCC 700721 / MGH 78578): acyP (A6T769; by sequence model)
- Koribacter versatilis (strain Ellin345): acyP (Q1IKJ2)
- Lacticaseibacillus paracasei (strain ATCC 334 / BCRC 17002 / CCUG 31169 / CIP 107868 / KCTC 3260 / NRRL B-441) (Lactobacillus paracasei): acyP (Q038C3)
- Lactiplantibacillus plantarum (strain ATCC BAA-793 / NCIMB 8826 / WCFS1) (Lactobacillus plantarum): acyP (Q88WR7)
- Lactobacillus gasseri (strain ATCC 33323 / DSM 20243 / BCRC 14619 / CIP 102991 / JCM 1131 / KCTC 3163 / NCIMB 11718 / NCTC 13722 / AM63): acyP (Q041W5)
- Lactobacillus johnsonii (strain CNCM I-12250 / La1 / NCC 533): acyP (Q74ID8)
- Lactococcus lactis subsp. lactis (strain IL1403) (Streptococcus lactis): acyP (Q9CHW2)
- Latilactobacillus sakei subsp. sakei (strain 23K) (Lactobacillus sakei subsp. sakei): acyP (Q38VU9)
- Legionella pneumophila (strain Corby): acyP (A5ID38)
- Legionella pneumophila (strain Lens): acyP (Q5WVG7)
- Legionella pneumophila (strain Paris): acyP (Q5X427)
- Legionella pneumophila subsp. pneumophila (strain Philadelphia 1 / ATCC 33152 / DSM 7513): acyP (Q5ZUC1)
- Leptospira interrogans serogroup Icterohaemorrhagiae serovar Lai (strain 56601): acyP (Q8EZ81)
- Leptospira interrogans serogroup Icterohaemorrhagiae serovar copenhageni (strain Fiocruz L1-130): acyP (Q72ML5)
- Leuconostoc mesenteroides subsp. mesenteroides (strain ATCC 8293 / DSM 20343 / BCRC 11652 / CCM 1803 / JCM 6124 / NCDO 523 / NBRC 100496 / NCIMB 8023 / NCTC 12954 / NRRL B-1118 / 37Y): acyP (Q03VF5)
- Levilactobacillus brevis (strain ATCC 367 / BCRC 12310 / CIP 105137 / JCM 1170 / LMG 11437 / NCIMB 947 / NCTC 947) (Lactobacillus brevis): acyP (Q03RM5)
- Ligilactobacillus salivarius (strain UCC118) (Lactobacillus salivarius): acyP (Q1WUK1)
- Listeria innocua serovar 6a (strain ATCC BAA-680 / CLIP 11262): acyP (Q92BX4)
- Listeria monocytogenes serotype 4b (strain F2365): acyP (Q71ZT9)
- Listeria monocytogenes serovar 1/2a (strain ATCC BAA-679 / EGD-e): acyP (Q8Y7A7)
- Listeria welshimeri serovar 6b (strain ATCC 35897 / DSM 20650 / CCUG 15529 / CIP 8149 / NCTC 11857 / SLCC 5334 / V8): acyP (A0AII3)
- Mannheimia succiniciproducens (strain KCTC 0769BP / MBEL55E): acyP (Q65UA8)
- Marinobacter nauticus (strain ATCC 700491 / DSM 11845 / VT8) (Marinobacter aquaeolei): acyP (A1TZV5)
- Meleagris gallopavo (Wild turkey): ACYP2 (P00821; physiological direction left-to-right; by similarity)
- Mesorhizobium japonicum (strain LMG 29417 / CECT 9101 / MAFF 303099) (Mesorhizobium loti (strain MAFF 303099)): acyP (Q985C8)
- Metallosphaera sedula (strain ATCC 51363 / DSM 5348 / JCM 9185 / NBRC 15509 / TH2): acyP (A4YHE5)
- Methanocella arvoryzae (strain DSM 22066 / NBRC 105507 / MRE50): acyP (Q0W6M8)
- Methanococcoides burtonii (strain DSM 6242 / NBRC 107633 / OCM 468 / ACE-M): acyP (Q12WD5)
- Methanospirillum hungatei JF-1 (strain ATCC 27890 / DSM 864 / NBRC 100397 / JF-1): acyP (Q2FNJ0)
- Methanothrix thermoacetophila (strain DSM 6194 / JCM 14653 / NBRC 101360 / PT) (Methanosaeta thermophila): acyP (A0B571)
- Methylococcus capsulatus (strain ATCC 33009 / NCIMB 11132 / Bath): acyP (Q60AX4)
- Moorella thermoacetica (strain ATCC 39073 / JCM 9320): acyP (Q2RJ59)
- Mus musculus (Mouse): Acyp2 (P56375; physiological direction left-to-right; by similarity); Acyp1 (P56376; by similarity)
- Mycobacterium avium (strain 104): acyP (A0QJ63)
- Mycobacterium bovis (strain ATCC BAA-935 / AF2122/97): acyP (P69418)
- Mycobacterium bovis (strain BCG / Pasteur 1173P2): acyP (A1KMR7)
- Mycobacterium sp. (strain JLS): acyP (A3PXU3)
- Mycobacterium sp. (strain KMS): acyP (A1UED9)
- Mycobacterium sp. (strain MCS): acyP (Q1BAM3)
- Mycobacterium tuberculosis (strain ATCC 25177 / H37Ra): acyP (A5U6S8)
- Mycobacterium tuberculosis (strain ATCC 25618 / H37Rv): acyP (P9WQC9)
- Mycobacterium tuberculosis (strain CDC 1551 / Oshkosh): acyP (P9WQC8)
- Mycolicibacterium paratuberculosis (strain ATCC BAA-968 / K-10) (Mycobacterium paratuberculosis): acyP (Q73VM2)
- Mycolicibacterium smegmatis (strain ATCC 700084 / mc(2)155) (Mycobacterium smegmatis): acyP (A0QV24)
- Mycolicibacterium vanbaalenii (strain DSM 7251 / JCM 13017 / BCRC 16820 / KCTC 9966 / NRRL B-24157 / PYR-1) (Mycobacterium vanbaalenii): acyP (A1T739)
- Myxococcus xanthus (strain DK1622): acyP (Q1D0P6)
- Natronomonas pharaonis (strain ATCC 35678 / DSM 2160 / CIP 103997 / JCM 8858 / NBRC 14720 / NCIMB 2260 / Gabara) (Halobacterium pharaonis): acyP (Q3IPI5)
- Nitratidesulfovibrio vulgaris (strain ATCC 29579 / DSM 644 / CCUG 34227 / NCIMB 8303 / VKM B-1760 / Hildenborough) (Desulfovibrio vulgaris): acyP (Q72CU1)
- Nitratidesulfovibrio vulgaris (strain DP4) (Desulfovibrio vulgaris): acyP (A1VEL6)
- Nitrobacter hamburgensis (strain DSM 10229 / NCIMB 13809 / X14): acyP (Q1QLD8)
- Nitrobacter winogradskyi (strain ATCC 25391 / DSM 10237 / CIP 104748 / NCIMB 11846 / Nb-255): acyP (Q3SRU5)
- Nitrosococcus oceani (strain ATCC 19707 / BCRC 17464 / JCM 30415 / NCIMB 11848 / C-107): acyP (Q3JCP6)
- Nocardia farcinica (strain IFM 10152): acyP (Q5YS19)
- Nocardioides sp. (strain ATCC BAA-499 / JS614): acyP (A1SPV1)
- Nostoc sp. (strain PCC 7120 / SAG 25.82 / UTEX 2576): acyP (Q8YYH3)
- Oceanobacillus iheyensis (strain DSM 14371 / CIP 107618 / JCM 11309 / KCTC 3954 / HTE831): acyP (Q8ELH4)
- Oleidesulfovibrio alaskensis (strain ATCC BAA-1058 / DSM 17464 / G20) (Desulfovibrio alaskensis): acyP (Q30YK6)
- Oryctolagus cuniculus (Rabbit): ACYP2 (P00820; physiological direction left-to-right; by similarity)
- Paenarthrobacter aurescens (strain TC1): acyP (A1R3U5)
- Paraburkholderia xenovorans (strain LB400): acyP (Q13J37)
- Pasteurella multocida (strain Pm70): acyP (Q9CNN1)
- Pectobacterium atrosepticum (strain SCRI 1043 / ATCC BAA-672) (Erwinia carotovora subsp. atroseptica): acyP (Q6D6C4; by sequence model)
- Pediococcus pentosaceus (strain ATCC 25745 / CCUG 21536 / LMG 10740 / 183-1w): acyP (Q03G94)
- Pelotomaculum thermopropionicum (strain DSM 13744 / JCM 10971 / SI): acyP (A5D1R6)
- Petrotoga mobilis (strain DSM 10674 / SJ95): acyP (A9BHQ1)
- Photobacterium profundum (strain SS9): acyP (Q6LQ38)
- Photorhabdus laumondii subsp. laumondii (strain DSM 15139 / CIP 105565 / TT01) (Photorhabdus luminescens subsp. laumondii): acyP (Q7N5Z2; by sequence model)
- Picrophilus torridus (strain ATCC 700027 / DSM 9790 / JCM 10055 / NBRC 100828 / KAW 2/3): acyP (Q6L2I0)
- Polaromonas naphthalenivorans (strain CJ2): acyP (A1VW83)
- Pseudomonas aeruginosa (strain ATCC 15692 / DSM 22644 / CIP 104116 / JCM 14847 / LMG 12228 / 1C / PRS 101 / PAO1): acyP (Q9I504)
- Pseudomonas paraeruginosa (strain DSM 24068 / PA7) (Pseudomonas aeruginosa (strain PA7)): acyP (A6VA18)
- Pseudothermotoga lettingae (strain ATCC BAA-301 / DSM 14385 / NBRC 107922 / TMO) (Thermotoga lettingae): acyP (A8F4E8)
- Psychromonas ingrahamii (strain DSM 17664 / CCUG 51855 / 37): acyP (A1SWQ8)
- Pyrobaculum aerophilum (strain ATCC 51768 / DSM 7523 / JCM 9630 / CIP 104966 / NBRC 100827 / IM2): acyP (Q8ZXK6)
- Pyrobaculum arsenaticum (strain DSM 13514 / JCM 11321 / PZ6): acyP (A4WHP6)
- Pyrobaculum calidifontis (strain DSM 21063 / JCM 11548 / VA1): acyP (A3MU96)
- Pyrobaculum islandicum (strain DSM 4184 / JCM 9189 / GEO3): acyP (A1RU25)
- Pyrococcus abyssi (strain GE5 / Orsay): acyP (Q9UY47)
- Pyrococcus furiosus (strain ATCC 43587 / DSM 3638 / JCM 8422 / Vc1): acyP (Q8U414)
- Pyrococcus horikoshii (strain ATCC 700860 / DSM 12428 / JCM 9974 / NBRC 100139 / OT-3): acyP (P84142)
- Ralstonia nicotianae (strain ATCC BAA-1114 / GMI1000) (Ralstonia solanacearum): acyP2 (Q8XU24); acyP1 (Q8Y2W3)
- Rattus norvegicus (Rat): Acyp2 (P35745; physiological direction left-to-right; curator inference; PMID:1647162)
- Rhizobium etli (strain ATCC 51251 / DSM 11541 / JCM 21823 / NBRC 15573 / CFN 42): acyP (Q2K7M8)
- Rhizobium johnstonii (strain DSM 114642 / LMG 32736 / 3841) (Rhizobium leguminosarum bv. viciae): acyP (Q1MFT8)
- Rhizobium meliloti (strain 1021) (Ensifer meliloti) (Sinorhizobium meliloti): acyP (Q92TK9)
- Rhizorhabdus wittichii (strain DSM 6014 / CCUG 31198 / JCM 15750 / NBRC 105917 / EY 4224 / RW1) (Sphingomonas wittichii): acyP (A5VFP2)
- Rhodococcus jostii (strain RHA1): acyP (Q0S2D6)
- Rhodopseudomonas palustris (strain ATCC BAA-98 / CGA009): acyP (Q6N510)
- Rhodopseudomonas palustris (strain BisA53): acyP (Q07L15)
- Rhodopseudomonas palustris (strain BisB18): acyP (Q211P4)
- Rhodopseudomonas palustris (strain BisB5): acyP (Q135C2)
- Rhodospirillum rubrum (strain ATCC 11170 / ATH 1.1.1 / DSM 467 / LMG 4362 / NCIMB 8255 / S1): acyP (Q2RQZ4)
- Roseiflexus sp. (strain RS-1): acyP (A5UQ40)
- Rubrobacter xylanophilus (strain DSM 9941 / JCM 11954 / NBRC 16129 / PRD-1): acyP (Q1AXW6)
- Saccharolobus solfataricus (strain ATCC 35092 / DSM 1617 / JCM 11322 / P2) (Sulfolobus solfataricus): acyP (Q97ZL0)
- Saccharophagus degradans (strain 2-40 / ATCC 43961 / DSM 17024): acyP (Q21FZ9)
- Saccharopolyspora erythraea (strain ATCC 11635 / DSM 40517 / JCM 4748 / NBRC 13426 / NCIMB 8594 / NRRL 2338): acyP (A4FMH0)
- Salinibacter ruber (strain DSM 13855 / M31): acyP (Q2S0V7)
- Salmonella arizonae (strain ATCC BAA-731 / CDC346-86 / RSK2980): yccX (A9MHS1; by sequence model)
- Salmonella paratyphi A (strain ATCC 9150 / SARB42): yccX (Q5PGB8; by sequence model)
- Salmonella typhi: yccX (Q8XGT4; by sequence model)
- Salmonella typhimurium (strain LT2 / SGSC1412 / ATCC 700720): yccX (Q7CQS9; by sequence model)
- Serratia proteamaculans (strain 568): acyP (A8GCM9; by sequence model)
- Shewanella amazonensis (strain ATCC BAA-1098 / SB2B): acyP (A1S579)
- Shewanella oneidensis (strain ATCC 700550 / JCM 31522 / CIP 106686 / LMG 19005 / NCIMB 14063 / MR-1): acyP (Q8EEW0)
- Shigella boydii serotype 4 (strain Sb227): yccX (Q31YN1; by sequence model)
- Shigella flexneri: yccX (Q83LL9; by sequence model)
- Sinorhizobium medicae (strain WSM419) (Ensifer medicae): acyP (A6UH73)
- Sodalis glossinidius (strain morsitans): acyP (Q2NU62)
- Solibacter usitatus (strain Ellin6076): acyP (Q01Q91)
- Sorangium cellulosum (strain So ce56) (Polyangium cellulosum (strain So ce56)): acyP (A9FGA8)
- Staphylococcus aureus (strain COL): acyP (Q5HG16)
- Staphylococcus aureus (strain MRSA252): acyP (Q6GH04)
- Staphylococcus aureus (strain MSSA476): acyP (Q6G9F7)
- Staphylococcus aureus (strain MW2): acyP (Q7A0X1)
- Staphylococcus aureus (strain Mu3 / ATCC 700698): acyP (A7X283)
- Staphylococcus aureus (strain Mu50 / ATCC 700699): acyP (Q99U83)
- Staphylococcus aureus (strain N315): acyP (Q7A5P1)
- Staphylococcus aureus (strain NCTC 8325 / PS 47): acyP (Q2FYM9)
- Staphylococcus aureus (strain Newman): acyP (A6QGV5)
- Staphylococcus aureus (strain USA300): acyP (Q2FH34)
- Staphylococcus aureus (strain bovine RF122 / ET3-1): acyP (Q2YY14)
- Staphylococcus haemolyticus (strain JCSC1435): acyP (Q4L6A9)
- Streptomyces avermitilis (strain ATCC 31267 / DSM 46492 / JCM 5070 / NBRC 14893 / NCIMB 12804 / NRRL 8165 / MA-4680): acyP (Q82JU5)
- Streptomyces coelicolor (strain ATCC BAA-471 / A3(2) / M145): acyP (Q9ZBQ3)
- Sulfolobus acidocaldarius (strain ATCC 33909 / DSM 639 / JCM 8929 / NBRC 15157 / NCIMB 11770): acyP (Q4J8X9)
- Sulfurisphaera tokodaii (strain DSM 16993 / JCM 10545 / NBRC 100140 / 7) (Sulfolobus tokodaii): acyP (Q971Z4)
- Sus scrofa (Pig): ACYP2 (P00819; physiological direction left-to-right; by similarity); ACYP1 (P24540; curator inference; PMID:1664426)
- Synechococcus sp. (strain CC9311): acyP (Q0IBG0)
- Synechococcus sp. (strain CC9605): acyP (Q3AIC0)
- Synechococcus sp. (strain CC9902): acyP (Q3AYW4)
- Synechococcus sp. (strain JA-2-3B'a(2-13)) (Cyanobacteria bacterium Yellowstone B-Prime): acyP (Q2JNH2)
- Synechococcus sp. (strain RCC307): acyP (A5GS00)
- Synechococcus sp. (strain WH7803): acyP (A5GM25)
- Syntrophobacter fumaroxidans (strain DSM 10017 / MPOB): acyP (A0LI66)
- Syntrophotalea carbinolica (strain DSM 2380 / NBRC 103641 / GraBd1) (Pelobacter carbinolicus): acyP (Q3A2F4)
- Syntrophus aciditrophicus (strain SB): acyP (Q2LTM9)
- Thermobifida fusca (strain YX): acyP (Q47S76)
- Thermococcus kodakarensis (strain ATCC BAA-918 / JCM 12380 / KOD1) (Pyrococcus kodakaraensis (strain KOD1)): acyP (Q5JDG7)
- Thermofilum pendens (strain DSM 2475 / Hrk 5): acyP (A1RZ22)
- Thermoplasma volcanium (strain ATCC 51530 / DSM 4299 / JCM 9571 / NBRC 15438 / GSS1): acyP (Q97CT1)
- Thermotoga maritima (strain ATCC 43589 / DSM 3109 / JCM 10099 / NBRC 100826 / MSB8): acyP (Q9X1Q0)
- Thermotoga petrophila (strain ATCC BAA-488 / DSM 13995 / JCM 10881 / RKU-1): acyP (A5IM19)
- Thermus thermophilus (strain ATCC 27634 / DSM 579 / HB8): acyP (Q5SKS6)
- Thermus thermophilus (strain ATCC BAA-163 / DSM 7039 / HB27): acyP (Q72L64)
- Thiobacillus denitrificans (strain ATCC 25259 / T1): acyP (Q3SKG9)
- Treponema denticola (strain ATCC 35405 / DSM 14222 / CIP 103919 / JCM 8153 / KCTC 15104): acyP (Q73PK2)
- Trichormus variabilis (strain ATCC 29413 / PCC 7937) (Anabaena variabilis): acyP (Q3M4K7)
- Vibrio cholerae serotype O1 (strain ATCC 39315 / El Tor Inaba N16961): acyP (Q9KSA4)
- Vibrio cholerae serotype O1 (strain ATCC 39541 / Classical Ogawa 395 / O395): acyP (A5F8G9)
- Vibrio parahaemolyticus serotype O3:K6 (strain RIMD 2210633): acyP (Q87P91)
- Vibrio vulnificus (strain CMCP6): acyP (Q8D994)
- Vibrio vulnificus (strain YJ016): acyP (Q7ML77)
- Xanthomonas campestris pv. campestris (strain 8004): acyP (Q4URB1)
- Xanthomonas campestris pv. campestris (strain ATCC 33913 / DSM 3586 / NCPPB 528 / LMG 568 / P 25): acyP (Q8PC73)
- Xanthomonas citri pv. citri (strain 306): acyP (Q8PNV0)
- Xanthomonas euvesicatoria pv. vesicatoria (strain 85-10) (Xanthomonas campestris pv. vesicatoria): acyP (Q3BX12)
- Xanthomonas oryzae pv. oryzae (strain KACC10331 / KXO85): acyP (Q5GWQ4)
- Xanthomonas oryzae pv. oryzae (strain MAFF 311018): acyP (Q2NZV7)
- Xenopus laevis (African clawed frog): acyp1 (Q6DE05; by similarity)
- Xenopus tropicalis (Western clawed frog) (Silurana tropicalis): acyp1 (Q28FK7; by similarity); acyp2 (Q5EBE1; physiological direction left-to-right; by similarity)
- Yersinia enterocolitica serotype O:8 / biotype 1B (strain NCTC 13174 / 8081): acyP (A1JMX0; by sequence model)
- Yersinia pestis bv. Antiqua (strain Nepal516): acyP (Q1CGL9; by sequence model)
- Yersinia pseudotuberculosis serotype I (strain IP32953): acyP (Q66CD9; by sequence model)
- Yersinia pseudotuberculosis serotype O:1b (strain IP 31758): acyP (A7FJR7; by sequence model)

Literature: PMID:4305161, PMID:14435883, PMID:4344156, PMID:4313603

Enzyme classification: EC 3.6.1.7, acylphosphatase
Gene Ontology function: GO:0003998 acylphosphatase activity
Cross-references: EcoCyc ACYLPHOSPHATASE-RXN; MetaCyc ACYLPHOSPHATASE-RXN; KEGG R00539
Rhea entry RHEA:14965.
